THAP8 (Homo sapiens): relations recorded in Comparative Toxicogenomics Database

THAP8 is affected by 17beta-estradiol [PMID 31614463]; 2-palmitoylglycerol [PMID 37199045]; S-(1,2-dichlorovinyl)-L-cysteine [PMID 35811015]; aflatoxin B1 [PMID 22100608, 27153756]; cisplatin [PMID 27392435]; hydrogen peroxide [PMID 20044591]; lipopolysaccharide [PMID 35811015]; rotenone [PMID 29955902]; sodium arsenite [PMID 34032870]; sunitinib [PMID 31533062]; urethane [PMID 28818685]; valproic acid [PMID 29154799].